Regulator: ARG81
Organism: Saccharomyces cerevisiae S288C
Source: Saccharomyces Genome Database
Regulator gene: YML099C, Arg81p

Targets (27):
- FUS1 (YCL027W), Fus1p: microarray RNA expression level
- NOP14 (YDL148C), snoRNA-binding rRNA-processing protein NOP14: microarray RNA expression level
- YDL152W: microarray RNA expression level
- CPP2 (YDR210W), cysteine-rich palmitoylated domain-containing protein CPP2: microarray RNA expression level
- MUS81 (YDR386W), Mus81p: microarray RNA expression level
- AVT2 (YEL064C), Avt2p: microarray RNA expression level
- ARG5,6 (YER069W), bifunctional acetylglutamate kinase/N-acetyl-gamma-glutamyl-phosphate reductase: chromatin immunoprecipitation-chip; microarray RNA expression level
- RPS24A (YER074W), 40S ribosomal protein eS24 RPS24A: microarray RNA expression level
- BUD27 (YFL023W), prefoldin-like protein: chromatin immunoprecipitation-chip
- EPL1 (YFL024C), Epl1p: chromatin immunoprecipitation-chip
- SLH1 (YGR271W), RNA helicase: microarray RNA expression level
- SPL2 (YHR136C), Spl2p: microarray RNA expression level
- BMT5 (YIL096C), 25S rRNA (uracil2634-N3)-methyltransferase: microarray RNA expression level
- ARG3 (YJL088W), ornithine carbamoyltransferase: chromatin immunoprecipitation-chip; microarray RNA expression level
- UTP11 (YKL099C), rRNA-processing protein UTP11: microarray RNA expression level
- COX17 (YLL009C), copper metallochaperone COX17: microarray RNA expression level
- FYV7 (YLR068W), Fyv7p: microarray RNA expression level
- CAR2 (YLR438W), ornithine-oxo-acid transaminase: microarray RNA expression level
- TAF13 (YML098W), Taf13p: chromatin immunoprecipitation-chip
- ARG81 (YML099C), Arg81p: chromatin immunoprecipitation-chip
- ARG1 (YOL058W), argininosuccinate synthase: chromatin immunoprecipitation-chip; microarray RNA expression level
- ARG8 (YOL140W), acetylornithine transaminase: chromatin immunoprecipitation-chip; microarray RNA expression level
- AKR2 (YOR034C), putative palmitoyltransferase AKR2: microarray RNA expression level
- VPS17 (YOR132W), retromer subunit VPS17: microarray RNA expression level
- CAR1 (YPL111W), arginase: microarray RNA expression level
- RDS3 (YPR094W), U2 snRNP complex subunit RDS3: microarray RNA expression level
- CLB2 (YPR119W), B-type cyclin CLB2: microarray RNA expression level
